Cholesterol metabolism in Pan troglodytes (Chimpanzee)

Class: Steroid metabolism

Member: Cytochrome P450 2D6, gene CYP2D6, UniProt Q2XNC8, EC 1.14.14.-
  (5Z,8Z,11Z,14Z)-eicosatetraenoate + reduced [NADPH--hemoprotein reductase] + O2 => (8R,9S)-epoxy-(5Z,11Z,14Z)-eicosatrienoate + oxidized [NADPH--hemoprotein reductase] + H2O + H(+) [RHEA:49884]
  (5Z,8Z,11Z,14Z)-eicosatetraenoate + reduced [NADPH--hemoprotein reductase] + O2 => (11R,12S)-epoxy-(5Z,8Z,14Z)-eicosatrienoate + oxidized [NADPH--hemoprotein reductase] + H2O + H(+) [RHEA:49880]
  (5Z,8Z,11Z,14Z)-eicosatetraenoate + reduced [NADPH--hemoprotein reductase] + O2 => (14S,15R)-epoxy-(5Z,8Z,11Z)-eicosatrienoate + oxidized [NADPH--hemoprotein reductase] + H2O + H(+) [RHEA:49856]
  N-(5Z,8Z,11Z,14Z-eicosatetraenoyl)-ethanolamine + reduced [NADPH--hemoprotein reductase] + O2 => N-(8,9-epoxy-5Z,11Z,14Z-eicosatrienoyl)-ethanolamine + oxidized [NADPH--hemoprotein reductase] + H2O + H(+) [RHEA:53140]
  N-(5Z,8Z,11Z,14Z-eicosatetraenoyl)-ethanolamine + reduced [NADPH--hemoprotein reductase] + O2 => N-(11,12-epoxy-5Z,8Z,14Z-eicosatrienoyl)-ethanolamine + oxidized [NADPH--hemoprotein reductase] + H2O + H(+) [RHEA:53144]
  N-(5Z,8Z,11Z,14Z-eicosatetraenoyl)-ethanolamine + reduced [NADPH--hemoprotein reductase] + O2 => N-(14,15-epoxy-5Z,8Z,11Z-eicosatrienoyl)-ethanolamine + oxidized [NADPH--hemoprotein reductase] + H2O + H(+) [RHEA:53148]
  N-(5Z,8Z,11Z,14Z-eicosatetraenoyl)-ethanolamine + reduced [NADPH--hemoprotein reductase] + O2 => N-(20-hydroxy-5Z,8Z,11Z,14Z-eicosatetraenoyl)-ethanolamine + oxidized [NADPH--hemoprotein reductase] + H2O + H(+) [RHEA:53152]
  (5Z,8Z,11Z,14Z,17Z)-eicosapentaenoate + reduced [NADPH--hemoprotein reductase] + O2 => (17S,18R)-epoxy-(5Z,8Z,11Z,14Z)-eicosatetraenoate + oxidized [NADPH--hemoprotein reductase] + H2O + H(+) [RHEA:39783]
  (4Z,7Z,10Z,13Z,16Z,19Z)-docosahexaenoate + reduced [NADPH--hemoprotein reductase] + O2 => (19R,20S)-epoxy-(4Z,7Z,10Z,13Z,16Z)-docosapentaenoate + oxidized [NADPH--hemoprotein reductase] + H2O + H(+) [RHEA:52120]
  (4Z,7Z,10Z,13Z,16Z,19Z)-docosahexaenoate + reduced [NADPH--hemoprotein reductase] + O2 => (19S,20R)-epoxy-(4Z,7Z,10Z,13Z,16Z)-docosapentaenoate + oxidized [NADPH--hemoprotein reductase] + H2O + H(+) [RHEA:52124]
  cholesterol + reduced [NADPH--hemoprotein reductase] + O2 => 25-hydroxycholesterol + oxidized [NADPH--hemoprotein reductase] + H2O + H(+) [RHEA:50256]
  all-trans-retinol + reduced [NADPH--hemoprotein reductase] + O2 => all-trans-retinal + oxidized [NADPH--hemoprotein reductase] + 2 H2O + H(+) [RHEA:42092]
  Cofactors: heme
  Location: Endoplasmic reticulum membrane; Peripheral membrane protein. Microsome membrane; Peripheral membrane protein
  Function: A cytochrome P450 monooxygenase involved in the metabolism of fatty acids, steroids and retinoids. Mechanistically, uses molecular oxygen inserting one oxygen atom into a substrate, and reducing the second into a water molecule, with two electrons provided by NADPH via cytochrome P450 reductase (NADPH--hemoprotein reductase). Catalyzes the epoxidation of double bonds of polyunsaturated fatty acids (PUFA). Metabolizes endocannabinoid arachidonoylethanolamide (anandamide) to 20-hydroxyeicosatetraenoic acid ethanolamide (20-HETE-EA) and 8,9-, 11,12-, and 14,15-epoxyeicosatrienoic acid ethanolamides (EpETrE-EAs), potentially modulating endocannabinoid system signaling. Catalyzes the hydroxylation of carbon-hydrogen bonds. Metabolizes cholesterol toward 25-hydroxycholesterol, a physiological regulator of cellular cholesterol homeostasis. Catalyzes the oxidative transformations of all-trans retinol to all-trans retinal, a precursor for the active form all-trans-retinoic acid. Also involved in the oxidative metabolism of drugs such as antiarrhythmics, adrenoceptor antagonists, and tricyclic antidepressants.
  Evidence for the pathway: by similarity
Member: Lysosomal acid glucosylceramidase, gene GBA1, UniProt Q9BDT0, EC 3.2.1.45, 2.4.1.-, 3.2.1.-, 3.2.1.46
  a beta-D-glucosyl-(1<->1')-N-acylsphing-4-enine + H2O => an N-acylsphing-4-enine + D-glucose [RHEA:13269]
  a beta-D-galactosyl-(1<->1')-N-acylsphing-4-enine + H2O => D-galactose + an N-acylsphing-4-enine [RHEA:14297]
  cholesteryl 3-beta-D-glucoside + H2O => cholesterol + D-glucose [RHEA:11956]
  a beta-D-glucosyl-(1<->1')-N-acylsphing-4-enine + cholesterol <=> cholesteryl 3-beta-D-glucoside + an N-acylsphing-4-enine [RHEA:58264]
  beta-D-glucosyl-N-(9Z-octadecenoyl)-sphing-4E-enine + cholesterol <=> N-(9Z-octadecenoyl)-sphing-4-enine + cholesteryl 3-beta-D-glucoside [RHEA:58324]
  beta-D-glucosyl-N-octanoylsphing-4E-enine + cholesterol <=> N-octanoylsphing-4-enine + cholesteryl 3-beta-D-glucoside [RHEA:70303]
  beta-D-glucosyl-N-dodecanoylsphing-4-enine + cholesterol <=> N-dodecanoylsphing-4-enine + cholesteryl 3-beta-D-glucoside [RHEA:70307]
  beta-D-glucosyl-(1<->1)-N-octadecanoylsphing-4-enine + cholesterol <=> cholesteryl 3-beta-D-glucoside + N-octadecanoylsphing-4-enine [RHEA:70311]
  beta-D-glucosyl-(1<->1')-N-(15Z-tetracosenoyl)-sphing-4-enine + cholesterol <=> N-(15Z-tetracosenoyl)-sphing-4-enine + cholesteryl 3-beta-D-glucoside [RHEA:70315]
  a beta-D-galactosyl-(1<->1')-N-acylsphing-4-enine + cholesterol <=> cholesteryl 3-beta-D-galactoside + an N-acylsphing-4-enine [RHEA:70235]
  1-(beta-D-galactosyl)-N-dodecanoylsphing-4-enine + cholesterol <=> cholesteryl 3-beta-D-galactoside + N-dodecanoylsphing-4-enine [RHEA:70255]
  a beta-D-xylosyl-(1<->1')-N-acylsphing-4-enine + cholesterol => cholesteryl 3-beta-D-xyloside + an N-acylsphing-4-enine [RHEA:70239]
  beta-D-xylosyl-(1<->1')-N-(9Z-octadecenoyl)-sphing-4-enine + cholesterol => cholesteryl 3-beta-D-xyloside + N-(9Z-octadecenoyl)-sphing-4-enine [RHEA:70251]
  Location: Lysosome membrane; Peripheral membrane protein; Lumenal side
  Evidence for the pathway: by similarity
